TLK1
Organism: Homo sapiens
Identifier: Q9UKI8
Protein name: Serine/threonine-protein kinase tousled-like 1

Regulation collected from pathway and interaction resources:
CHEK1 (Serine/threonine-protein kinase Chk1) inhibits (majority of sources) or activates TLK1 [HPRD, HPRD-phos, PhosphoPoint, PhosphoSite, SIGNOR, SPIKE, Wang, iPTMnet, phosphoELM; PMID 12660173, 12955071, 18669648, 20068231, 18159951, 24376897, 20068082]
FOXP3 (Forkhead box protein P3) regulates transcription of TLK1 [HTRIdb; PMID 20554955]
hsa-miR-136 targets the mRNA of TLK1 [miRTarBase; PMID 32503552]
Phosphorylation at Ser679 by CHEK1 [PhosphoSite]
Phosphorylation at Ser743 by CHEK1 [HPRD, KEA, PhosphoSite, SIGNOR, phosphoELM; PMID 12660173, 12955071, 18669648, 20068231]
Phosphorylation at Ser764 by CHEK1 [KEA; PMID 12660173, 12955071]
Binding partners, no direction known: DYNLL2 [HINT, HuRI, IntAct; PMID 32707033, 33961781, 35271311, 32296183]; PTPN11 [HINT, HuRI; PMID 27229929]; TLK1 [BioGRID, HINT, HPRD; PMID 12955071, 10523312, 16189514]; YWHAE [SPIKE; PMID 20936779]

Intercellular roles and location: intracellular, receptor